# (4S)-4-(5,5-dimethylcyclohex-1-en-1-yl)cyclohex-1-ene-1-carbaldehyde,[reduced NADPH---hemoprotein reductase]:oxygen oxidoreductase
KEGG reaction R12229

Equation:
(4S)-4-(5,5-Dimethylcyclohex-1-en-1-yl)cyclohex-1-ene-1-carbaldehyde + Oxygen + [Reduced NADPH---hemoprotein reductase] <=> Zealexin A1 + H2O + [Oxidized NADPH---hemoprotein reductase]

Compounds:
- H2O (C00001, H2O)
- Oxygen (C00007, O2)
- [Reduced NADPH---hemoprotein reductase] (C03024)
- [Oxidized NADPH---hemoprotein reductase] (C03161)
- Zealexin A1 (C22011, C15H22O2)
- (4S)-4-(5,5-Dimethylcyclohex-1-en-1-yl)cyclohex-1-ene-1-carbaldehyde (C22013, C15H22O)

Substrate-product pairs:
- Zealexin A1 / (4S)-4-(5,5-Dimethylcyclohex-1-en-1-yl)cyclohex-1-ene-1-carbaldehyde (RC01500)

Enzymes:
- zealexin A1 synthase (EC 1.14.14.160)

Comment:
- the last step of three-step reaction (see R12226, R12227+R12228+R12229)
